Organism: Mus musculus

Ligands in cell-cell communication lists:
Sema3b (Semaphorin-3B): listed by CellChatDB v2, LIANA mouse consensus; SEMA3 signalling; secreted signaling; PMID 27533782
Sema3c (Semaphorin-3C): listed by CellChatDB v2, LIANA mouse consensus; SEMA3 signalling; secreted signaling; PMID 27533782
Sema3d (Semaphorin-3D): listed by CellChatDB v2, LIANA mouse consensus; SEMA3 signalling; secreted signaling; PMID 27533782
Sema3f (Semaphorin-3F): listed by CellChatDB v2, LIANA mouse consensus; SEMA3 signalling; secreted signaling; PMID 27533782
Sema3g (Semaphorin-3G): listed by CellChatDB v2, LIANA mouse consensus; SEMA3 signalling; secreted signaling; PMID 27533782

Receptor: Nrp2+Plxna2